Organism: Escherichia coli O6:H1 (strain CFT073 / ATCC 700928 / UPEC)

Sub-pathway: glycine from L-serine
Step 1 of 1: Serine hydroxymethyltransferase, gene glyA (c3073), UniProt P0A826, EC 2.1.2.1
  (6R)-5,10-methylene-5,6,7,8-tetrahydrofolate + glycine + H2O = (6S)-5,6,7,8-tetrahydrofolate + L-serine [RHEA:15481]
  Cofactors: pyridoxal 5'-phosphate
  Location: Cytoplasm
  Evidence for the pathway: by sequence model

Pathway: glycine biosynthesis (amino-acid biosynthesis) in Escherichia coli O6:H1 (strain CFT073 / ATCC 700928 / UPEC).
